MNXR169620: reaction in the MetaNetX namespace

Reaction: AH2 + an aldehyde + NH4(+) = an aliphatic amine + A + H2O
Not balanced or not checked.
Compounds:
- AH2 (MNXM1105763; chebi:17499), H4*, charge 0, SMILES [H][*]([H])([H])[H]
- an aldehyde (MNXM277; chebi:17478), CHO*, charge 0, SMILES [*]C=O
- NH4(+) (MNXM729302; chebi:28938), H4N, charge 1, SMILES [H][N+]([H])([H])[H]
- an aliphatic amine (MNXM1363608; chebi:58001), CH5N*, charge 1, SMILES [*]C[NH3+]
- A (MNXM35; chebi:13193), H4*, charge 0, SMILES [H][*]([H])([H])[H]
- H2O (WATER; mnx:WATER), H2O, charge 0, SMILES [H]O[H]

The same reaction in each source database:
- Rhea 51128: an aliphatic amine + A + H2O = an aldehyde + AH2 + NH4(+)
